Pathway figure: Nitric oxide (NO) in ischemic stroke (IS)
Paper: Therapeutic potential of nitric oxide and its donors in hemorrhagic and ischemic stroke: a systematic review. Shijun Wang, et al. Med Gas Res. 2026;16(3). PMC12935127, F4

Caption: Role of nitric oxide (NO) in ischemic stroke (IS).After the onset of IS, a series of pathophysiological alterations associated with ischemia and hypoxia occurred in the infarct core. These changes led to the rapid activation of nNOS and iNOS, resulting in excessive NO production. The excess NO facilitated the accumulation of glutamate at synaptic clefts, thereby inducing glutamate excitotoxicity. Subsequently, the NMDAR-PSD95-nNOS signaling pathway was activated by the accumulation of glutamate, which not only inhibited the normal activity of CaMKII but also activated the JNK3/p28/MAPK and MKK4/7-JNK signaling pathways. Furthermore, this process suppressed the expression of Caveolin-1, exacerbating neuronal death. Additionally, the L-Arg/eNOS pathway was activated as well, leading to the overexpression of P-gp and MMPs. These events collectively contributed to the aggravation of blood-brain barrier damage induced by ischemia. Created with BioRender.com. CaMKII: Ca2+/calmodulin dependent protein kinase IIα; cav-1: caveolin-1; eNOS: endothelial nitric oxide synthase; JNK3: c-Jun-N-terminal kinase 3; L-Arg: L-arginine; MAPK: mitogen-activated protein kinase; MKK4/7: mitogen-activated protein kinase kinase 4/7; MKL3: mixed linage kinase 3; MMP: matrix metalloproteinase; NMDAR: N‐methyl‐D‐aspartate receptor; nNOS: neuronal nitric oxide synthase; P-gp: P-glyco protein; PSD95: postsynaptic density protein 95
